Organism: Citrobacter koseri ATCC BAA-895
Source: RegPrecise 3
Regulator type: RNA regulatory element
Size: 1 genes in 1 operons
Method: comparative genomics reconstruction; positions are relative to the first gene's start codon

Regulated operons:
- rpsO. Element: ATGGGGTCGCTGAAT... at -60 (score 97.2). Genes: rpsO (CKO_04564): SSU ribosomal protein S15p (S13e).

Regulon: S15 regulon
Biological process: Ribosome biogenesis
Regulator family: RF00114
Regulog: S15 - Enterobacteriales
